Class: enzyme

Ligands:
Approved drug: pexidartinib (inhibitor, inhibition; pIC50 6.8; human; PMID 26222558)
Approved drug: ponatinib (inhibitor, inhibition; pKd 7.9; human; PMID 26502155)
Approved drug: sorafenib (inhibitor, inhibition; pKd 7.0; human; PMID 26502155)
CCT251545 (inhibitor, inhibition, selective; pKd 8.6; human; PMID 26502155)
JH-VIII-49 (inhibitor, inhibition; pIC50 8.1; human; PMID 29937979)
compound 51 [Mallinger et al., 2016] (inhibitor, inhibition, selective; pIC50 8.2; human; PMID 27326329)
cortistatin A (inhibitor, inhibition; pKd 8.0; human; PMID 19844931)
linifanib (inhibitor, inhibition; pKd 7.9; human; PMID 26502155)
romaciclib (inhibitor, inhibition; pIC50 8.0; human; PMID 28422713)

Target: cyclin dependent kinase 19
Family: CDK8 subfamily
Genes: human CDK19; mouse Cdk19; rat Cdk19